GDP-alpha-D-mannose biosynthesis in Salmonella muenchen

Class: Nucleotide-sugar biosynthesis

Sub-pathway: alpha-D-mannose 1-phosphate from D-fructose 6-phosphate
Step 2 of 2: Phosphomannomutase, gene manB, UniProt Q00330, EC 5.4.2.8
  alpha-D-mannose 1-phosphate = D-mannose 6-phosphate [RHEA:11140]
  Cofactors: Mg(2+)
  Location: Cell membrane; Multi-pass membrane protein

Sub-pathway: GDP-alpha-D-mannose from alpha-D-mannose 1-phosphate (GTP route)
Step 1 of 1: Mannose-1-phosphate guanylyltransferase, gene rfbM, UniProt Q00473, EC 2.7.7.13
  alpha-D-mannose 1-phosphate + GTP + H(+) = GDP-alpha-D-mannose + diphosphate [RHEA:15229]
